Enzyme: Ptk2b
Species: Rattus norvegicus
Database: iPTMnet
Note: the organism is that of the substrates

Substrates (phosphorylation sites) (1):
- Ptk2b (protein tyrosine kinase 2 beta): Y402 (UniProt); PMID 16574377
